GINsim logical model, repository aurelien-naldi/notebooks: Hernandez_TcellCheckPoints_13april2020 (part 3 of 3)

Publication: PMID 23860253

Nodes starting with "i_" are input nodes and serve to compute stable states.
Nodes starting with "f_" are fixed values and should be reduced as they are not important in a first time for the stable states computation.

##########
Quality check:

- If there is no input except LCK, it auto-phosphorylates uniquely on Y394: pY394LCK becomes active.

- LCK phosphorylated on any site is stable, even if Y394 always gets auto-phosphorylated.

- If CSK is active and then turned off (LCK on, no negative effect on pY505LCK), there are two stable states where pY505LCK is on and off in the same simulation, depending on whether CSK had time or not to have an effect on pY505LCK before its de-activation.

##########
Observations

- LCK/PTPN6/ERK1 feedbacks: the only way to have multistability compatible with an incoherent feedforward loop is by rendering activated PTPN6 insensitive to the consequence of LCK inactivation (add a positive feedback loop on PTPN6).

- At resting steady state, if the simulation starts with non-null Calcium_cyt, it stays because mitochondria is set to 1. Mitochondria should be depending on the cytoskeleton remodelling in one way or another to avoid that. And so should be INF2.

##########
Open questions

- Merge TCRalphabeta and pTCR? This will create additional cycles (thus multistability) in the proximal signalling module with PTPN22, LCKactivity,...

- Need to read and include Davidson, D., Zhong, M. C., Pandolfi, P. P., Bolland, S., Xavier, R. J., Seed, B., Li, X., Gu, H. and Veillette, A. (2016) ‘The Csk-Associated Adaptor PAG Inhibits Effector T Cell Activation in Cooperation with Phosphatase PTPN22 and Dok Adaptors’, Cell Reports, 17(10), pp. 2776–2788. doi: 10.1016/j.celrep.2016.11.035. Especially, check when/how is PTPN22 active on relatively to LCK and LIME1.

##########
LCK module

Answered questions:
* Is it possible to have pS59 phosphorylation without prior pY394 ? Yes.
* Does pS59 on SH2 domain of LCK disrupt binding of:
- PTPN6? Yes, see PMID:12577055.
- PTPN22? Unknown.
- PTPRC? Unknown.
* In a LCK/LIME1/CSK complex, can other phosphatases act on LCK? 
- CSK and LCK bind LIME1 through their SH2 domains (PMID:23931554). 
- PTPN22 binds CSK on its SH3 domain (PMID:23931554). So, a priori, yes? But this hypothesis conpletely dirsupts the model!
- PTPN6 binds LCK on its SH2 domain (PMID:23931554) (and is disrupted by S59 phosphorylation). So, no, PTPN6 binding would be prevented by in-place LIME1 binding.
- PTPRC binds the SH2 domain of LCK (PMID:23931554) (and is physically excluded from micro-clusters formed after TCR triggering (PMID:23931554)). So, no.

##########
CD28 co-stimulation

If no co-stimulation, PP2A is still active because still bound to CD28.
Does PP2A have an effect on ZAP70?
If yes, how is it possible that NFAT (and DGKA) becomes active if the signal is stopped at ZAP70 activation step?

##########
Calcium module

Following TCR engagement:
- Calcium influx happens whithin seconds (PMID:23860253)
- Cytoskeleton needs elevated calcium for actin rearrangements (PMID:23860253) and vice-versa.

See calcium module sub-model.

##########
Apoptosis

APAF1 is an input. How do we decide when it becomes activated?
Same question for BBC3.

- IDO_DC: level 1 if CTLA4; otherwise 0
   inputs: CTLA4 (activates)
- ICOS: level 1 if i_ICOSLG; otherwise 0
   inputs: i_ICOSLG (activates)
- CD6: level 1 if i_ALCAM and ZAP70; otherwise 0
   inputs: i_ALCAM (activates), ZAP70 (activates)
- PDCD1: level 1 if i_CD274 or i_PDCD1LG2; otherwise 0
   inputs: i_CD274 (activates), i_PDCD1LG2 (activates)
- BTLA: level 1 if i_TNFRSF14 and f_Th1; otherwise 0
   inputs: f_Th1 (activates), i_TNFRSF14 (activates)
- TIM3: level 1 if i_LGALS9 and not f_BAT3 and f_Th1; otherwise 0
   inputs: i_LGALS9 (activates), f_Th1 (activates), f_BAT3 (inhibits)
- OX40: level 1 if i_OX40L; otherwise 0
   inputs: i_OX40L (activates)
- PKA: level 1 if i_cAMP; otherwise 0
   inputs: i_cAMP (activates)
- CD4: level 1 if i_pMHCII_binding; otherwise 0
   inputs: i_pMHCII_binding (activates)
- MAP2K6: level 1 if MAP3K3 or MAP3K7; otherwise 0
   inputs: MAP3K7 (activates), MAP3K3 (activates)
- DUSP5: otherwise 0
   inputs: f_ROS (inhibits)
- INF2: level 1 if RAC1 or CDC42; otherwise 0
   inputs: RAC1 (activates), CDC42 (activates)
- LCK: level 1 if f_MAL or (f_MAL and INF2) or (f_UNC119 and f_RAB11A); otherwise 0
   inputs: f_MAL (activates), f_RAB11A (activates), INF2 (activates), f_UNC119 (activates)
- pY505LCK: level 1 if (LCK and CSK and (not PTPRC or (PTPRC and LIME1))) or (LCK and pY505LCK and (not PTPRC or (PTPRC and LIME1))); otherwise 0
   inputs: LIME1 (activates), CSK (activates), LCK (activates), PTPRC (inhibits), pY505LCK (activates)
- pY394LCK: level 1 if LCK and (pY394LCK or not pY394LCK) and ((pS59LCK and PTPN6) or (pS59LCK and not PTPN6) or (not pS59LCK and not PTPN6)) and (not PTPRC or (PTPRC and LIME1)) and not PTPN22; otherwise 0
   inputs: LIME1 (activates), pS59LCK (activates), PTPN22 (inhibits), LCK (activates), pY394LCK (activates), PTPRC (inhibits), PTPN6 (inhibits)
- pS59LCK: level 1 if (LCK and MAPK1) or (LCK and MAPK3) or (LCK and pS59LCK); otherwise 0
   inputs: pS59LCK (activates), MAPK1 (activates), LCK (activates), MAPK3 (activates)
- LCK_activity: level 1 if (CD4 or CD28) and pY394LCK and (not pY505LCK or (pY505LCK and LIME1)); otherwise 0
   inputs: LIME1 (activates), FYN (activates), CD28 (activates), pY394LCK (activates), CD4 (activates), CBL (inhibits), pY505LCK (inhibits)
- CSK: level 1 if PAG1 or LIME1 or PKA; otherwise 0
   inputs: LIME1 (activates), PKA (activates), PAG1 (activates)
- PAG1: level 1 if not TCRalphabeta; otherwise 0
   inputs: FYN (activates), TCRalphabeta (inhibits)
- LIME1: level 1 if CD4; otherwise 0
   inputs: CD4 (activates)
- PTPN6: level 1 if (i_CD5 or PDCD1 or BTLA) and LCK_activity; otherwise 0
   inputs: i_CD5 (activates), BTLA (activates), PDCD1 (activates), LCK_activity (activates)
- PTPN22: level 1 if CSK and not LIME1; otherwise 0
   inputs: LIME1 (inhibits), CSK (activates)
- PTPRC: level 1 if not TCRalphabeta; otherwise 0
   inputs: TCRalphabeta (inhibits)
- PTPN11: level 1 if CTLA4 or PDCD1 or BTLA; otherwise 0
   inputs: BTLA (activates), CTLA4 (activates), GAB2 (activates), PDCD1 (activates)
- PP2A: level 1 if not CD28 or CTLA4; otherwise 0
   inputs: CTLA4 (activates), CD28 (inhibits)
- CBL: level 1 if i_CD5 and GRB2 and FYN; otherwise 0
   inputs: i_CD5 (activates), FYN (activates), GRB2 (activates)
- CBLB: level 1 if not CD28 or i_CD5; otherwise 0
   inputs: i_CD5 (activates), CD28 (inhibits)
- INPP5D: otherwise 0
   inputs: LAT (activates)
- FYN: level 1 if LCK_activity; otherwise 0
   inputs: LIME1 (activates), CSK (inhibits), PTPN22 (inhibits), LCK_activity (activates), f_UNC119 (activates)
- ZAP70: level 1 if pTCR and LCK_activity and not PTPN6 and not PTPN11 and not PTPN22 and not CBL and not PP2A and not INPP5D; otherwise 0
   inputs: INPP5D (inhibits), PTPN11 (inhibits), PTPN22 (inhibits), PTPN6 (inhibits), ABL1 (activates), PP2A (inhibits), CBL (inhibits), pTCR (activates), LCK_activity (activates)
- LAT: level 1 if (LCK_activity or ZAP70 or ITK) and not f_PTPRJ and not PTPN11 and not CBL; otherwise 0
   inputs: f_PTPRJ (inhibits), PTPN11 (inhibits), GRAP (inhibits), ITK (activates), ABL1 (activates), CBL (inhibits), LCK_activity (activates), ZAP70 (activates)
- GRB2: level 1 if LAT or CD28; otherwise 0
   inputs: CD28 (activates), LAT (activates)
- SOS: level 1 if GRB2; otherwise 0
   inputs: GRB2 (activates)
- GAB2: level 1 if ZAP70 and (GRB2 or GRAP2); otherwise 0
   inputs: GRB2 (activates), GRAP2 (activates), ZAP70 (activates)
- GRAP2: level 1 if (LAT and PLCG1_binding and GRAP2) or CD28; otherwise 0
   inputs: CD28 (activates), GRAP2 (activates), LAT (activates), PLCG1_binding (activates)
- GRAP: level 1 if LAT; otherwise 0
   inputs: LAT (activates)
- LCP2: level 1 if (GRAP2 or PLCG1_binding or CD6) and ZAP70; otherwise 0
   inputs: MAP4K1 (inhibits), GRAP2 (activates), CD6 (activates), PLCG1_binding (activates), ZAP70 (activates)
- ITK: level 1 if PIP3 and (LCP2 or CD28) and LCK_activity; otherwise 0
   inputs: LCP2 (activates), CD28 (activates), PIP3 (activates), LCK_activity (activates)
- SHB: level 1 if LCP2; otherwise 0
   inputs: LCP2 (activates)
- TXK: level 1 if LCP2 and FYN; otherwise 0
   inputs: LCP2 (activates), FYN (activates)
- MAP4K1: level 1 if LCP2 or ZAP70 or LCK_activity; otherwise 0
   inputs: LCP2 (activates), LCK_activity (activates), ZAP70 (activates)
- MAP4K3: level 1 if LCP2; otherwise 0
   inputs: LCP2 (activates)
- PLCG1_binding: level 1 if GRAP2 and LCP2; otherwise 0
   inputs: LCP2 (activates), GRAP2 (activates), ABL1 (activates)
- PTEN: level 1 if FOXO1 and CREBBP; otherwise 0
   inputs: CREBBP (activates), FOXO1 (activates)
- PI3K: level 2 if LCP2 and (CD28 or CTLA4 or ICOS) and TXK and not (CBLB or CBL); level 1 if LCP2 and not (CD28 or CTLA4 or ICOS) and TXK and not (CBLB or CBL); otherwise 0
   inputs: LCP2 (activates), CTLA4 (activates), CBLB (inhibits), CD28 (activates), CBL (inhibits), ICOS (activates), TXK (activates)
- PIP2: level 1 if PTEN and PIP3; level 1 if PIP2 and not (PLCG1 and IP3 and DAG and not PI3K) and not (PI3K and PIP3 and not PLCG1); otherwise 0
   inputs: DAG (inhibits), PI3K (regulates), IP3 (inhibits), PIP3 (dual effect), PLCG1 (inhibits), PIP2 (activates), PTEN (activates)
- IP3: level 1 if (PLCG1 and PIP2) or IP3; otherwise 0
   inputs: IP3 (activates), PLCG1 (activates), PIP2 (activates)
- DAG: level 1 if (PLCG1 and PIP2) or DAG; otherwise 0
   inputs: DAG (activates), PLCG1 (activates), PIP2 (activates), DGKA (inhibits)
- PIP3: level 1 if ((not PIP3 and PIP2) or PIP3) and ((not PTEN and PI3K:1) or PI3K:2) and not INPP5D; level 1 if PIP3 and not PI3K and not PTEN and not INPP5D; otherwise 0
   inputs: INPP5D (inhibits), PI3K (regulates), PIP3 (activates), PIP2 (activates), PTEN (inhibits)
- PDPK1: level 1 if PIP3; otherwise 0
   inputs: PIP3 (activates)
- AKT1: level 1 if PDPK1 and mTORC2 and not PP2A and f_PRKDC; otherwise 0
   inputs: CTLA4 (regulates), PDPK1 (activates), f_PRKDC (activates), PP2A (inhibits), mTORC2 (activates)
- FOXO1: level 1 if not AKT1 and not f_14_3_3; otherwise 0
   inputs: 14-3-3 (inhibits), AKT1 (inhibits)
- GSK3A: level 1 if not AKT1; otherwise 0
   inputs: AKT1 (inhibits)
- GSK3B: level 1 if not AKT1 and not RPS6KA1; otherwise 0
   inputs: RPS6KA1 (inhibits), AKT1 (inhibits)
- TP53: level 1 if not f_MDM2 or p38; otherwise 0
   inputs: p38 (activates), f_MDM2 (inhibits)
- CDKN1A: level 1 if not AKT1 and TP53; otherwise 0
   inputs: TP53 (activates), AKT1 (inhibits)
- CDKN1B: level 1 if FOXO1 and f_SMAD3 and not AKT1 and not RPS6KA1; otherwise 0
   inputs: f_SMAD3 (activates), RPS6KA1 (inhibits), FOXO1 (activates), AKT1 (inhibits)
- Quiescence: level 1 if FOXO1 and (CDKN1B or CDKN1A); otherwise 0
   inputs: CDKN1B (activates), CDKN1A (activates), FOXO1 (activates)
- PCNA: level 1 if not CDKN1A; otherwise 0
   inputs: CDKN1A (inhibits)
- CTNNB1: level 1 if not GSK3B and not f_Axin1; otherwise 0
   inputs: GSK3B (inhibits), f_Axin1 (inhibits)
- CCND1: level 1 if CTNNB1; otherwise 0
   inputs: CTNNB1 (activates)
- MYC: level 1 if RPS6KA5 and CTNNB1; otherwise 0
   inputs: RPS6KA5 (activates), CTNNB1 (activates)
- Proliferation: level 1 if IL2 and MYC and PCNA and CCND1; otherwise 0
   inputs: IL2 (activates), PCNA (activates), CCND1 (activates), MYC (activates)
- PRKCQ: level 1 if not CBL and DAG and MAP4K3 and LCK_activity and PDPK1; otherwise 0
   inputs: DAG (activates), PDPK1 (activates), MAP4K3 (activates), CBL (inhibits), LCK_activity (activates)
- CARD11: level 1 if FYB and (MAP4K1 or PRKCQ) and not CBLB; otherwise 0
   inputs: CBLB (inhibits), FYB (activates), MAP4K1 (activates), PRKCQ (activates), CAMK2G (regulates)
- BCL10: level 1 if CARD11 and CAMK2G; otherwise 0
   inputs: CARD11 (activates), CAMK2G (activates)
- MALT1: level 1 if BCL10; otherwise 0
   inputs: BCL10 (activates)
- MAP3K7: level 1 if PRKCQ; otherwise 0
   inputs: PRKCQ (activates)
- MAP3K3: level 1 if HRAS; otherwise 0
   inputs: HRAS (activates)
- CHUK: level 1 if MAP3K7 or MAP3K3; otherwise 0
   inputs: MAP3K7 (activates), MAP3K3 (activates)
- IKBKG: level 1 if CARD11 and MALT1; otherwise 0
   inputs: MALT1 (activates), CARD11 (activates)
- IKBKB: level 1 if MAP3K7 or MAP3K3; otherwise 0
   inputs: MAP3K7 (activates), MAP3K3 (activates)
- NFKBIA: level 1 if not (CHUK and IKBKB and IKBKG); otherwise 0
   inputs: IKBKG (inhibits), CHUK (inhibits), IKBKB (inhibits)
- NF_KB: level 1 if not NFKBIA; otherwise 0
   inputs: NFKBIA (inhibits)
- CREBBP: level 1 if not NF_KB; otherwise 0
   inputs: NF_KB (inhibits)
- FOXP3: level 1 if CREB1 and CREBBP and NFAT_nuc and NF_KB and f_SMAD3 and FOXO1; otherwise 0
   inputs: NF_KB (activates), CREBBP (activates), NFAT_nuc (activates), f_SMAD3 (activates), FOXO1 (activates), CREB1 (activates)
- CTLA4_out: level 1 if FOXP3; otherwise 0
   inputs: FOXP3 (activates)
- Treg: level 1 if FOXP3; otherwise 0
   inputs: FOXP3 (activates)
- BAD: level 1 if not RPS6KA1 and not AKT1; otherwise 0
   inputs: RPS6KA1 (inhibits), AKT1 (inhibits)
- BCL2L1: level 1 if NF_KB and not BAD and not f_BBC3; otherwise 0
   inputs: NF_KB (activates), f_BBC3 (inhibits), BAD (inhibits), PDCD1 (regulates)
- VDAC1: level 1 if not BCL2L1; otherwise 0
   inputs: BCL2L1 (inhibits)
- CYCS: level 1 if VDAC1; otherwise 0
   inputs: VDAC1 (activates)
- Caspase9: level 1 if CYCS and f_APAF1; otherwise 0
   inputs: f_APAF1 (activates), CYCS (activates)
- Survival: level 1 if IL2 and BCL2L1 and not Caspase9; otherwise 0
   inputs: BCL2L1 (activates), IL2 (activates), Caspase9 (inhibits)
- Apoptosis: level 1 if Caspase9 or TIM3; otherwise 0
   inputs: TIM3 (activates), Caspase9 (activates)
- RPTOR: level 1 if not RPS6KA1; otherwise 0
   inputs: RPS6KA1 (inhibits)
- GYS1: level 1 if not GSK3A and not GSK3B; otherwise 0
   inputs: GSK3B (inhibits), GSK3A (inhibits)
- Glycogenesis: level 1 if GYS1 and f_Glucose; otherwise 0
   inputs: f_Glucose (activates), GYS1 (activates)
- mTORC2: level 1 if f_MTOR and f_MLST8 and f_RICTOR and not f_DEPTOR and not RPS6KB1; otherwise 0
   inputs: f_DEPTOR (inhibits), RPS6KB1 (inhibits), f_MLST8 (activates), f_MTOR (activates), f_RICTOR (activates)
- mTORC1: level 1 if RHEB and f_MTOR and f_MLST8 and RPTOR and not f_DEPTOR; otherwise 0
   inputs: f_DEPTOR (inhibits), RPTOR (activates), RHEB (activates), f_MLST8 (activates), f_MTOR (activates)
- RPS6KA1: level 1 if PDPK1 and (MAPK1 or MAPK3); otherwise 0
   inputs: MAPK1 (activates), PDPK1 (activates), MAPK3 (activates)
- RPS6KB1: level 1 if mTORC1; otherwise 0
   inputs: mTORC1 (activates)
- TSC1_TSC2: level 1 if not AKT1 and not RPS6KA1; otherwise 0
   inputs: RPS6KA1 (inhibits), AKT1 (inhibits)
- RHEB: level 1 if not TSC1_TSC2; otherwise 0
   inputs: TSC1_TSC2 (inhibits)
- Growth: level 1 if mTORC1; otherwise 0
   inputs: mTORC1 (activates)
- Triglyceride_synthesis: level 1 if f_Glucose; otherwise 0
   inputs: f_Glucose (activates)
- Protein_synthesis: level 1 if RPS6KB1 and f_Glucose; otherwise 0
   inputs: RPS6KB1 (activates), f_Glucose (activates)
- NCK1: level 1 if VAV1 and LCP2; otherwise 0
   inputs: LCP2 (activates), VAV1 (activates)
- CDC42: level 1 if VAV1; otherwise 0
   inputs: VAV1 (activates)
- WAS: level 1 if CDC42 and PIP2 and NCK1; otherwise 0
   inputs: CDC42 (activates), PIP2 (activates), NCK1 (activates)
- RAC1: level 1 if VAV1; otherwise 0
   inputs: VAV1 (activates)
- WAVE_cplx: level 1 if f_CYFIP1 and (f_NCKAP1 or f_NCKAP1L) and (f_ABI1 or f_ABI2) and f_WASF2 and f_BRK1 and RAC1 and f_BAIAP2 and PIP3 and ABL1; otherwise 0
   inputs: f_BAIAP2 (activates), RAC1 (activates), f_ABI2 (activates), f_NCKAP1L (activates), f_WASF2 (activates), PIP3 (activates), f_CYFIP1 (activates), ABL1 (activates), f_NCKAP1 (activates), f_ABI1 (activates), f_BRK1 (activates)
- ARP2_3: level 1 if (WAVE_cplx or WAS) and f_ACTR2 and f_ACTR3; otherwise 0
   inputs: WAS (activates), f_ACTR3 (activates), f_ACTR2 (activates), WAVE_cplx (activates)
- PAK1: level 1 if RAC1 or CDC42; otherwise 0
   inputs: RAC1 (activates), CDC42 (activates)
- LIMK1: level 1 if PAK1 or ROCK1; otherwise 0
   inputs: ROCK1 (activates), PAK1 (activates)
- CFL1: level 1 if not LIMK1; otherwise 0
   inputs: LIMK1 (inhibits)
   PMID 20969869
- HCLS1: level 1 if ABL1 and Actin_polymerisation; otherwise 0
   inputs: Actin_polymerisation (activates), ABL1 (activates)
- VAV1: level 1 if PIP3 and (CD6 or LCP2 or HCLS1 or SH3BP2) and (ZAP70 or ITK) and not PTPN22 and not CBL and not CBLB; otherwise 0
   inputs: LCP2 (activates), CBLB (inhibits), PTPN22 (inhibits), PIP3 (activates), ITK (activates), CD6 (activates), CBL (inhibits), HCLS1 (activates), SH3BP2 (activates), ZAP70 (activates)
- SH3BP2: level 1 if LAT and ZAP70 and not PTPN6; otherwise 0
   inputs: PTPN6 (inhibits), LAT (activates), ZAP70 (activates)
- ABL1: level 1 if (LCK_activity or FYN) and not f_PRDX1; otherwise 0
   inputs: FYN (activates), PIP2 (regulates), ABL1 (activates), LCK_activity (activates), f_PRDX1 (inhibits)
- Actin_polymerisation: level 1 if (ARP2_3 and HCLS1 and not CFL1) or (ARP2_3 and HCLS1 and CFL1) or (ARP2_3 and not CFL1 and not HCLS1); otherwise 0
   inputs: CFL1 (inhibits), ARP2_3 (activates), HCLS1 (activates)
- RHOA: level 1 if VAV1; otherwise 0
   inputs: VAV1 (activates)
- ROCK1: level 1 if RHOA; otherwise 0
   inputs: RHOA (activates)
- MLCP: level 1 if not ROCK1; otherwise 0
   inputs: ROCK1 (inhibits)
- Actin_contraction_migration: level 1 if not MLCP and Actin_polymerisation; otherwise 0
   inputs: MLCP (inhibits), Actin_polymerisation (activates)
- FYB: level 1 if LCP2; otherwise 0
   inputs: LCP2 (activates)
- Adhesion_Integrin: level 1 if FYB; otherwise 0
   inputs: FYB (activates)
- IP3R1: level 1 if IP3; otherwise 0
   inputs: IP3 (activates)
- Calcium_ER: level 1 if (SERCA and not IP3R1) or (Calcium_ER and not IP3R1); otherwise 0
   inputs: Calcium_ER (activates), IP3R1 (inhibits), SERCA (activates)
- Calcium_cyt: level 2 if (ORAI1 and (not SERCA or not PMCA)) or (Calcium_cyt:2 and not PMCA); level 1 if Calcium_cyt:1 and not SERCA and not PMCA and not ((ORAI1 and (not SERCA or not PMCA)) or (Calcium_cyt:2 and not PMCA)); level 1 if (IP3R1 or ORAI1) and not PMCA and not ((ORAI1 and (not SERCA or not PMCA)) or (Calcium_cyt:2 and not PMCA)); level 0 if Calcium_cyt:1 and SERCA and not IP3R1 and not ORAI1 and PMCA; otherwise 0
   inputs: Calcium_cyt (regulates), ORAI1 (activates), IP3R1 (activates), SERCA (inhibits), PMCA (inhibits)
- SERCA: level 1 if Calcium_cyt and not Calcium_ER; otherwise 0
   inputs: Calcium_ER (inhibits), Calcium_cyt (activates)
- STIM1: level 1 if not Calcium_ER; otherwise 0
   inputs: Calcium_ER (inhibits)
- ORAI1: level 1 if WAVE_cplx and ((STIM1 and not Calcium_cyt:2) or (STIM1 and Calcium_cyt:2 and Mitochondria)) and not f_ROS and f_CRACR2A; otherwise 0
   inputs: f_CRACR2A (activates), Calcium_cyt (inhibits), STIM1 (activates), f_ROS (inhibits), Mitochondria (activates), WAVE_cplx (activates)
- PMCA: level 1 if Calcium_cyt:1 and not Mitochondria; otherwise 0
   inputs: Calcium_cyt (activates), Mitochondria (inhibits)
- Mitochondria: level 1 if Calcium_cyt and ZAP70; otherwise 0
   inputs: Calcium_cyt (activates), ZAP70 (activates)
- Calmodulin: level 1 if Calcium_cyt:2; otherwise 0
   inputs: Calcium_cyt (activates)
- Calcineurin: level 1 if Calmodulin and not f_RCAN1 and not f_CABIN1; otherwise 0
   inputs: Calmodulin (activates), f_CABIN1 (inhibits), f_RCAN1 (inhibits), f_AKAP5 (inhibits)
- CAMK4: level 1 if Calmodulin; otherwise 0
   inputs: Calmodulin (activates)
- CAMK2G: level 1 if Calmodulin or CAMK2G; otherwise 0
   inputs: Calmodulin (activates), CAMK2G (activates)
- NFAT_nuc: level 1 if Calcineurin and not GSK3B; otherwise 0
   inputs: Calcineurin (activates), GSK3B (inhibits)
- PDCD1_out: level 1 if NFAT_nuc; otherwise 0
   inputs: NFAT_nuc (activates)
- DGKA: level 1 if NFAT_nuc and FOXO1; otherwise 0
   inputs: NFAT_nuc (activates), FOXO1 (activates)
- Anergy: level 1 if NFAT_nuc and DGKA and not FOS and not JUN; otherwise 0
   inputs: FOS (inhibits), JUN (inhibits), NFAT_nuc (activates), DGKA (activates)
- RASGRP1: level 1 if DAG and Calcium_cyt; otherwise 0
   inputs: DAG (activates), Calcium_cyt (activates)
- HRAS: level 1 if SOS and RASGRP1; otherwise 0
   inputs: RASGRP1 (activates), SOS (activates)
- RAF1: level 1 if HRAS and not CTLA4; otherwise 0
   inputs: HRAS (activates), CTLA4 (inhibits)
- MAP2K1: level 1 if RAF1; otherwise 0
   inputs: RAF1 (activates)
- MAPK3: level 1 if MAP2K1 and not DUSP1 and not DUSP5 and not f_DUSP6 and not f_DUSP4 and not f_DUSP22; otherwise 0
   inputs: DUSP5 (inhibits), f_DUSP22 (inhibits), f_DUSP4 (inhibits), MAP2K1 (activates), DUSP1 (inhibits), f_DUSP6 (inhibits)
- MAPK1: level 1 if MAP2K1 and not DUSP1 and not DUSP5 and not f_DUSP6 and not f_DUSP4 and not f_DUSP22; otherwise 0
   inputs: DUSP5 (inhibits), f_DUSP22 (inhibits), f_DUSP4 (inhibits), MAP4K1 (inhibits), MAP2K1 (activates), DUSP1 (inhibits), f_DUSP6 (inhibits)
- ELK1: level 1 if MAPK1 or MAPK3 or JNK or p38; otherwise 0
   inputs: MAPK1 (activates), JNK (activates), p38 (activates), MAPK3 (activates)
- FOS: level 1 if ELK1 and CREB1; otherwise 0
   inputs: CREBBP (activates), ELK1 (activates), CREB1 (activates)
- MAP3K1: level 1 if HRAS and (CDC42 or RAC1 or MAP4K1); otherwise 0
   inputs: HRAS (activates), RAC1 (activates), CDC42 (activates), MAP4K1 (activates)
- MAP3K11: level 1 if MAP4K1; otherwise 0
   inputs: MAP4K1 (activates)
- MAP2K4: level 1 if PAK1 and (MAP3K1 or MAP3K3 or MAP3K7); otherwise 0
   inputs: MAP3K7 (activates), MAP3K1 (activates), PAK1 (activates), MAP3K3 (activates)
- MAP2K7: level 1 if PAK1 and (MAP3K1 or MAP3K3 or MAP3K7); otherwise 0
   inputs: MAP3K7 (activates), MAP3K1 (activates), PAK1 (activates), MAP3K3 (activates)
- JNK: level 1 if (MAP2K4 or MAP2K7) and not DUSP1 and not f_DUSP2; otherwise 0
   inputs: f_DUSP2 (inhibits), MAP2K7 (activates), MAP2K4 (activates), DUSP1 (inhibits)
- JUN: level 1 if JNK and not GSK3B; otherwise 0
   inputs: JNK (activates), GSK3B (inhibits)
- GADD45A: level 1 if TP53; otherwise 0
   inputs: TP53 (activates)
- ATF2: level 1 if JNK and p38; otherwise 0
   inputs: JNK (activates), p38 (activates)
- p38: level 1 if ((ZAP70 and not GADD45A) or MAP2K6) and not DUSP1 and not f_DUSP10; otherwise 0
   inputs: f_DUSP10 (inhibits), DUSP1 (inhibits), MAP2K6 (activates), GADD45A (inhibits), ZAP70 (activates)
- RPS6KA4: level 1 if MAPK1 or MAPK3 or p38; otherwise 0
   inputs: MAPK1 (activates), p38 (activates), MAPK3 (activates)
- RPS6KA5: level 1 if MAPK1 or MAPK3 or p38; otherwise 0
   inputs: MAPK1 (activates), p38 (activates), MAPK3 (activates)
- CREB1: level 1 if (CAMK4 and (RPS6KA4 or RPS6KA5) and PRKCQ) or PKA; otherwise 0
   inputs: PKA (activates), RPS6KA5 (activates), PRKCQ (activates), CAMK4 (activates), RPS6KA4 (activates)
- DUSP1: level 1 if CREBBP and CREB1; otherwise 0
   inputs: CREBBP (activates), f_ROS (inhibits), CREB1 (activates)
- IL2: level 1 if NFAT_nuc and FOS and JUN and NF_KB; otherwise 0
   inputs: NF_KB (activates), FOS (activates), JUN (activates), NFAT_nuc (activates)
- Differentiation: level 1 if IL2; otherwise 0
   inputs: IL2 (activates)
- Th2: otherwise 0
   inputs: PDCD1 (inhibits)
- PLCG1: level 1 if PLCG1_binding and (ITK or TXK or ZAP70) and not (CBLB or CBL); otherwise 0
   inputs: CBLB (inhibits), ITK (activates), CBL (inhibits), PLCG1_binding (activates), ZAP70 (activates), TXK (activates)